# ATP1B1
Type: protein
Organism: Homo sapiens
Identifier: P05026
Protein name: Sodium/potassium-transporting ATPase subunit beta-1

Curated causal relations that act on it:
1. WFS1 (Wolframin) up-regulates the quantity of ATP1B1 by binding.
  Evidence (PMID 17947299; Chlorocebus aethiops, COS-7 cell): Sodium-potassium ATPase 1 Subunit Is a Molecular Partner of Wolframin, an Endoplasmic Reticulum Protein Involved in ER Stress We conclude that the interaction may be important for Na+/K+ ATPase beta1 subunit maturation
2. RNF183 (E3 ubiquitin-protein ligase RNF183) destabilizes ATP1B1 by polyubiquitination.
  Evidence (PMID 31732153; Homo sapiens, HEK-293 cell): RNF183 promotes the degradation of Na, K-ATPas. We confirmed that RNF183 interacted with both α1 and β1 subunits; however, we found that RNF183 ubiquitinated only the β1 subunit, not the α1 subunit.
3. hsa-miR-29a-5p (microRNA) represses the expression of ATP1B1 by post transcriptional regulation.
  Evidence (PMID 22330642; Homo sapiens, T-47D cell): The progestin downregulated miRNA miR-29a targets the ATP1B1 3'UTR
4. NR3C1 (Glucocorticoid receptor) represses the expression of ATP1B1 by transcriptional regulation.
  Evidence (PMID 9694812; Homo sapiens): Together these data indicate that the 21-base pair sequence represents a true MRE/GRE and that optimal activation of the human Na/K-ATPase beta1 promoter is controlled by mineralocorticoid and glucocorticoid hormones. It appears that an interaction of MR with GR on the beta1 promoter effectively down-regulates transcription.
5. NR3C2 (Mineralocorticoid receptor) represses the expression of ATP1B1 by transcriptional regulation (indirect).
  Evidence (PMID 9694812; Homo sapiens, CV-1 cell): Together these data indicate that the 21-base pair sequence represents a true MRE/GRE and that optimal activation of the human Na/K-ATPase beta1 promoter is controlled by mineralocorticoid and glucocorticoid hormones. It appears that an interaction of MR with GR on the beta1 promoter effectively down-regulates transcription.